Caption: The conserved Wnt/β-catenin-dependent signaling pathway. Wnt-sending cells are shown above, Wnt-receiving cells below. (A) In the absence of signal, the destruction complex (including Axin, APC, GSK3β, and CK1α) phosphorylates β-catenin, targeting it for ubiquitination and destruction by the proteasome. The transcription factor TCF interacts with repressors (including transducing-like enhancers [TLE]) to keep target gene expression low. (B) After processing in the sending cell, some secreted Wnt binds to a Frizzled/LRP coreceptor, which leads to phosphorylation of the intracellular domain of LRP, inactivation of the destruction complex, and stabilization of β-catenin. After nuclear translocation β-catenin binds to TCF at Wnt target genes and up-regulates their expression. Some secreted Wnt ligand is sequestered by extracellular inhibitors such as SFRPs.
Paper: β-Catenin-Dependent Wnt Signaling in C. elegans: Teaching an Old Dog a New Trick. Belinda M. Jackson, et al. Cold Spring Harb Perspect Biol. 2012 Aug;4(8):a007948. PMC3405868, Figure 1
Pathway figure: Conserved Wnt/Beta-catenin-dependent signaling pathway
